Butylated Hydroxyanisole
Cricetulus griseus, Comparative Toxicogenomics Database, MeSH D002083

Interactions in context:
- Butylated Hydroxyanisole promotes the reaction [CAST results in decreased susceptibility to Cadmium Chloride] (PMID 17323976)
